# MFS transporter, SP family, glucose uniporter
KEGG ortholog K13854
Symbol: glf

Functional classification
- KEGG Orthology (KO) > Brite Hierarchies > Protein families: signaling and cellular processes > Transporters
- Transporters > Major facilitator superfamily (MFS) > Sugar transporters > Sugar porter (SP) family

Cross-references
- COG: COG0477
- TC: 2.A.1.1.4

References
- Weisser P et al. Functional expression of the glucose transporter of Zymomonas mobilis leads to restoration of glucose and fructose uptake in Escherichia coli mutants and provides evidence for its facilitator action. J Bacteriol 177:3351-4 (1995) PMID:7768841
- Choi D et al. Metabolically engineered glucose-utilizing Shewanella strains under anaerobic conditions. Bioresour Technol 154:59-66 (2014) doi:10.1016/j.biortech.2013.12.025
